Organism: Escherichia coli K-12 MG1655
Source: EcoCyc 27.1

Reaction steps:
1. H2O + NAD+ + IMP <=> H+ + NADH + XMP (EC 1.1.1.205)
   enzyme: inosine 5'-monophosphate dehydrogenase, encoded by guaB (b2508); activated by Rb+, ammonium, K+, Cs+; inhibited by ppGpp (competitive), GMP (competitive), 4-hydroxybenzaldehyde (uncompetitive), ribavirin-5'-monophosphate, ATP, XMP (competitive), 3-deaza-GMP, nitric oxide; Km IMP 21 µM, NAD+ 210 µM, IMP 61 µM, NAD+ 2000 µM, IMP 14 µM, IMP 11.1 µM, NAD+ 330 µM; kcat IMP 0.97 /s, IMP 13 /s; evidence: experimental, PMID 1103737, 2866193, 44191, 4901353, 4938039, 4309153, 4354743, 6108211, 6112982, 6117328, 8555204, 9341229, 9718319, 10683258, 10933797, 12213477, 12639549, 31532038, 32133408. Note: IMP dehydrogenase is activated by certain monovalent cations. K+ is the most effective activator, followed by Rb+ and NH4+. Cs+ is the least effective activator. This K+ activation is competitively inhibited by Li+, Na+, Ca2+ and Mg2+. Li+ is a noncompetitive inhibitor with respect to IMP and a competitive inhibitor with respect to NAD. [PMID 10683258]   A variety of purine nucleotides are competitive inhibitors; their Ki vaules were determined in [PMID 4309153]. NAD+ is inhibitory at concentrations above 4 mM [PMID 9341229].  Results in [PMID 1033766] were obtained with enzyme purified from E. coli B.
2. H2O + L-glutamine + XMP + ATP => 2 H+ + L-glutamate + GMP + diphosphate + AMP (EC 6.3.5.2)
   enzyme: xanthosine-5'-phosphate:L-glutamine amido-ligase (AMP-forming), encoded by guaA (b2507); cofactors: Mg2+; inhibited by acivicin, N2-hydroxyguanosine 5'-monophosphate (competitive), psicofuranine (irreversible), 3-bromopyruvate, tris, p-chloromercuribenzoate, diphosphate (competitive), 6-diazo-5-oxonorleucine (irreversible), 5,5'-dithio-bis-2-nitrobenzoate; Km L-glutamine 1600 µM, XMP 53 µM, XMP 14 µM; kcat XMP 23 /s, L-glutamine 7.5 /s, L-glutamine 13.7 /s; evidence: experimental, PMID 9890911, 23841499, 24434004. Note: Early assays of the enzymatic activity (e.g. [PMID 4613384, 189701, 235520, 18463, 164459, 4560421, 3907701]) were performed with enzyme purified from E. coli B 96, a purine-requiring derivative of E. coli B.
3. GMP + ATP <=> GDP + ADP (EC 2.7.4.8)
   enzyme: guanylate kinase, encoded by gmk (b3648); cofactors: Mg2+; activated by ammonium, K+; inhibited by dXMP, IMP, dGTP (competitive), GTP (competitive), guanosine (competitive), AMP, GDP (competitive); evidence: experimental, PMID 8390989. Note: The data from [PMID 5333666] are for E. coli B. Some assays described in this publication utilized dGMP as substrate.  Guanylate kinase from E. coli K-12 showed a positive cooperativity for GDP synthesis, with a sigmoidal response to GMP concentration [PMID 8390989]. However, later work did not show cooperativity toward GMP [PMID 16140325].
4. GDP + ATP => GTP + ADP (EC 2.7.4.6)
   enzyme: GDP kinase, encoded by ndk (b2518); evidence: experimental, PMID 214126
   enzyme: GDP kinase, encoded by adk (b0474); evidence: experimental, PMID 8650159, 23376345

Genes (5): guaB, guaA, gmk, ndk, adk

Pathway name: guanosine ribonucleotides de novo biosynthesis

Identifier: PWY-7221
Pathway class: Purine Riboucleotides De Novo Biosynthesis
Part of: superpathway of guanosine nucleotides de novo biosynthesis II
Linked pathways: IMP -> inosine-5'-phosphate biosynthesis I; GTP -> guanosine deoxyribonucleotides de novo biosynthesis II
